Protoheme biosynthesis in Prochlorococcus marinus (strain MIT 9313)

Class: Porphyrin-containing compound metabolism

Sub-pathway: protoheme from protoporphyrin-IX
Step 1 of 1: Ferrochelatase, gene hemH (PMT_1240), UniProt Q7V6C6, EC 4.98.1.1
  heme b + 2 H(+) = protoporphyrin IX + Fe(2+) [RHEA:22584]
  Location: Cytoplasm
  Evidence for the pathway: by sequence model
